# 3-oxo fatty acyl-CoAs

SwissLipids class SLM:000000726.
Parent class: Fatty acyl-CoAs
Formula: C24H33N7O18P3SR
SMILES: CC(C)(COP([O-])(=O)OP([O-])(=O)OC[C@H]1O[C@H]([C@H](O)[C@@H]1OP([O-])([O-])=O)n1cnc2c(N)ncnc12)[C@@H](O)C(=O)NCCC(=O)NCCSC(=O)CC([*])=O
ChEBI: CHEBI:57347
Lipid structures in the class: 61